# RTBDN
Organism: Homo sapiens
Identifier: Q9BSG5
Protein name: Retbindin

Regulation collected from pathway and interaction resources:
- AR (Androgen receptor) regulates transcription of RTBDN [HTRIdb; PMID 20610535]

Intercellular roles and location: ecm, extracellular, intracellular, plasma membrane, receptor, secreted